Organism: Campylobacter fetus subsp. fetus (strain 82-40)

Sub-pathway: CoA from (R)-pantothenate
Step 4 of 5: Phosphopantetheine adenylyltransferase, gene coaD (CFF8240_0892), UniProt A0RPD1, EC 2.7.7.3
  (R)-4'-phosphopantetheine + ATP + H(+) = 3'-dephospho-CoA + diphosphate [RHEA:19801]
  Cofactors: Mg(2+)
  Location: Cytoplasm
  Function: Reversibly transfers an adenylyl group from ATP to 4'-phosphopantetheine, yielding dephospho-CoA (dPCoA) and pyrophosphate.
  Evidence for the pathway: by sequence model

Pathway: coenzyme A biosynthesis (cofactor biosynthesis) in Campylobacter fetus subsp. fetus (strain 82-40).
